interferon-induced protein with tetratricopeptide repeats 1
KEGG ortholog K14217
Symbol: IFIT1

## Pathways
  Hepatitis C (map05160)

## Genes in model organisms
  Homo sapiens (human): IFIT1, IFIT1B
  Mus musculus (house mouse): Ifit1bl2, Ifit1, Ifit1bl1
  Rattus norvegicus (rat): Ifit1bl, Ifit1

## References
  Li Y et al. ISG56 is a negative-feedback regulator of virus-triggered signaling and cellular antiviral response. Proc Natl Acad Sci U S A 106:7945-50 (2009) PMID:19416887
  Wathelet M et al. Molecular cloning, full-length sequence and preliminary characterization of a 56-kDa protein induced by human interferons. Eur J Biochem 155:11-7 (1986) PMID:3753936
